Compound: 2-Alkylmalic acid
KEGG compound C17263

## Properties
- Formula: C4H5O5R

## Reactions
- 2-Oxo acid + Acetyl-CoA + H2O <=> 2-Alkylmalic acid + CoA (R08680, EC 2.3.3.-)
- 2-Alkylmalic acid <=> 3-Alkylmalic acid (R08681, EC 5.4.4.-)

## Comment
- Generic compound in reaction hierarchy

## Cross-references
- PubChem: 96023670
- ChEBI: 80994
